D-Ribose (cpd00105) in ModelSEED biochemistry

formula C5H10O5, charge 0, mass 150.0; SMILES OC[C@H]1OC(O)[C@H](O)[C@@H]1O; InChIKey HMFHBZSHGGEWLO-SOOFDHNKSA-N

Synonyms: (3R,4S,5R)-5-(hydroxymethyl)tetrahydrofuran-2,3,4-triol; D-Ribofuranose; D-ribofuranose; WURCS=2.0/1,1,0/[a222h-1x_1-4]/1/; alpha D-ribose; alpha-D-ribofuranose; ribose

KEGG C00121; MetaCyc CPD-10330, D-Ribofuranose; ChEBI 47013; BiGG rib__D

Formed in:
- H2O + Uridine => Uracil + D-Ribose (rxn00797, EC 3.2.2.3, 3.2.2.8)
- H2O + Adenosine <=> D-Ribose + Adenine (rxn00927, EC 3.2.2.1, 3.2.2.7)
- H2O + N-Ribosylnicotinamide => H+ + D-Ribose + Nicotinamide (rxn00942, EC 3.2.2.1)
- H2O + S-Ribosylhomocysteine <=> D-Ribose + Homocysteine (rxn00955, EC 4.4.1.21)
- H2O + Guanosine <=> D-Ribose + Guanine (rxn01226, EC 3.2.2.1, 3.2.2.8)
- H2O + Inosine <=> D-Ribose + HYXN (rxn01299, EC 3.2.2.1, 3.2.2.2)
- H2O + Cytidine <=> D-Ribose + Cytosine (rxn01541, EC 3.2.2.3, 3.2.2.8)
- H2O + Xanthosine <=> D-Ribose + XAN (rxn01545, EC 3.2.2.1, 3.2.2.8)
- H2O + N-D-Ribosylpyrimidine <=> H+ + D-Ribose + Pyrimidine (rxn01563, EC 3.2.2.8)
- H2O + Nebularine <=> D-Ribose + Purine (rxn01683, EC 3.2.2.1)
- H2O + 1-Methyladenosine <=> D-Ribose + 1-Methyladenine (rxn02741, EC 3.2.2.13)
- H2O [inside] + ATP [inside] + D-Ribose [outside] => ADP [inside] + Phosphate [inside] + H+ [inside] + D-Ribose [inside] (rxn05160, EC 3.6.3.17)
- H2O [inside] + ATP [inside] + D-Ribose [inside] => ADP [inside] + Phosphate [inside] + H+ [inside] + D-Ribose [outside] (rxn05644, EC 3.A.1.2.-)
- H2O + 7-Methylxanthosine <=> H+ + D-Ribose + 7-Methylxanthine (rxn07708, EC 3.2.2.25)
- H2O + Isopentenyl adenosine <=> D-Ribose + N6-Dimethylallyladenine (rxn07861)
- H2O + trans-Zeatin riboside <=> D-Ribose + Zeatin (rxn07862)
- H2O + Dihydrozeatin riboside <=> D-Ribose + Dihydrozeatin (rxn07863)
- H2O + cis-Zeatin riboside <=> D-Ribose + cis-Zeatin (rxn07869)
- H2O + ribose-5-phosphate <=> Phosphate + D-Ribose (rxn09222)
- D-Ribose [inside] <=> D-Ribose [outside] (rxn09228)
- H+ [outside] + D-Ribose [outside] <=> H+ [inside] + D-Ribose [inside] (rxn09663)
- H2O [inside] + ATP [inside] + Ribose [outside] <=> ADP [inside] + Phosphate [inside] + H+ [inside] + D-Ribose [inside] (rxn11176)
- H+ [outside] + Ribose [outside] <=> H+ [inside] + D-Ribose [inside] (rxn11277)
- H2O + alpha-D-Ribose 5-phosphate <=> Phosphate + D-Ribose (rxn39058)
- H2O + Nicotinate D-ribonucleoside => H+ + D-Ribose + Niacin (rxn39982)
- H2O + Purine-Ribonucleosides <=> H+ + D-Ribose + Purine-Bases (rxn40808, EC 3.2.2.1)
- Ribose <=> D-Ribose (rxn40996)
- H2O + H+ + Pyrimidine-Nucleosides <=> D-Ribose + Pyrimidine-Bases (rxn41300, EC 3.2.2.8)
- H+ + Dihydrolipoate + ribose-1-arsenate => D-Ribose + Arsenite + (R)-Lipoic acid (rxn43590)
- H2O + 1-Methyladenosine <=> D-Ribose + N1-methyladenine (rxn45941, EC 3.2.2.13)
- H2O + a purine D-ribonucleoside <=> D-Ribose + a purine nucleobase (rxn49538)
- NADH + H+ + D-(+)-ribono-1,4-lactone <=> NAD + D-Ribose (rxn50581)
- H2O + a pyrimidine ribonucleoside <=> D-Ribose + a pyrimidine nucleobase (rxn54166)
Consumed in:
- ATP + D-Ribose <=> ADP + H+ + ribose-5-phosphate (rxn00772, EC 2.7.1.15)
- D-Ribose <=> D-Ribulose (rxn00798, EC 5.3.1.20)
- H2O + NADP + D-Ribose => NADPH + 2 H+ + D-Ribonate (rxn05928, EC 1.1.1.115)
- ATP + D-Ribose + Nicotinamide <=> H2O + ADP + Nicotinamide ribonucleotide (rxn11355)
- ATP + D-Ribose <=> ADP + H+ + alpha-D-Ribose 5-phosphate (rxn30058, EC 2.7.1.15)
- 0.146 Sucrose + 0.111 D-Fructose + 0.067 D-Ribose + 0.055 Galactose + 0.055 D-Mannose + 0.086 UDPgalacturonate + 0.278 alpha-D-Glucose + 2.33 Hemicellulose <=> Carbohydrates (rxn31587)
- D-Ribose <=> beta-D-Ribofuranose (rxn43519)